EC 1.2.1.5: aldehyde dehydrogenase [NAD(P)(+)]

Reaction catalysed:
- an aldehyde + NAD(+) + H2O = a carboxylate + NADH + 2 H(+)
- an aldehyde + NADP(+) + H2O = a carboxylate + NADPH + 2 H(+)
Class: Oxidoreductases (EC 1.-.-.-) > Acting on the aldehyde or oxo group of donors (EC 1.2.-.-) > With NAD(+) or NADP(+) as acceptor (EC 1.2.1.-)
Rhea reactions: an aldehyde + NADP(+) + H2O = a carboxylate + NADPH + 2 H(+) (RHEA:11888); an aldehyde + NAD(+) + H2O = a carboxylate + NADH + 2 H(+) (RHEA:16185)
Pathways recorded on its proteins:
- Alcohol metabolism; ethanol degradation; acetate from ethanol (6)
- Isoprenoid biosynthesis (1)

Swiss-Prot proteins (14 in 10 organisms):
- Bos taurus (Bovine): ALDH3A1 (P30907), ALDH3B1 (Q1JPA0)
- Canis lupus familiaris (Dog) (Canis familiaris): ALDH3A1 (A3RF36)
- Dictyostelium discoideum (Social amoeba): comG (Q54DG1)
- Geobacillus stearothermophilus (Bacillus stearothermophilus): aldHT (P42329)
- Homo sapiens (Human): ALDH3A1 (P30838), ALDH3B1 (P43353)
- Mus musculus (Mouse): Aldh3a1 (P47739), Aldh3b1 (Q80VQ0)
- Rattus norvegicus (Rat): Aldh3a1 (P11883), Aldh3b1 (Q5XI42)
- Saccharomyces cerevisiae (strain ATCC 204508 / S288c) (Baker's yeast): ALD4 (P46367)
- Saccharomyces cerevisiae (strain YJM789) (Baker's yeast): ALD5 (A6ZR27)
- Tanacetum cinerariifolium (Dalmatian daisy) (Chrysanthemum cinerariifolium): ALDH1 (A0A2I7G3B0)
